EC 3.1.4.38, glycerophosphocholine cholinephosphodiesterase (SABIO-RK enzyme)
Other names: sn-glycero-3-phosphocholine cholinephosphohydrolase; L-3-glycerylphosphinicocholine cholinephosphohydrolase
Class: Hydrolases > Acting on ester bonds > Phosphoric diester hydrolases

Reactions measured:
- H2O + sn-Glycero-3-phosphocholine <-> Glycerol + Choline phosphate
- H2O + 1-Acyl-sn-glycero-3-phosphocholine <-> Choline phosphate + Acylglycerol
- H2O + 4-Nitrophenyl phosphocholine <-> Choline phosphate + p-Nitrophenol
- H2O + Sphingosyl-phosphocholine <-> Choline phosphate + Sphingosine